histamine degradation (MetaCyc pathway; reactions matched in BKMS-react)

1. S-adenosyl-L-methionine + histamine = S-adenosyl-L-homocysteine + Ntau-methylhistamine
   enzyme: histamine N-methyltransferase (EC 2.1.1.8) [Homo sapiens HNMT; Mus musculus Hnmt]
   note: natural substrates
   ids: KEGG R02155; MetaCyc HISTAMINE-N-METHYLTRANSFERASE-RXN; SABIO-RK 2134; BRENDA BR40584
2. histamine + H2O + O2 = (imidazol-4-yl)acetaldehyde + NH3 + H2O2
   enzyme: putrescine oxidase (EC 1.4.3.10); primary-amine oxidase (EC 1.4.3.21) [Homo sapiens AOC2, AOC3, MAOA, MAOB; Mus musculus Aoc2, Aoc3, Maoa, Maob; Escherichia coli K-12 tynA; Arabidopsis thaliana At1g31672, AO1, CuAOalpha2, CuAOalpha3, CuAOgamma1, CuAOgamma2, CuAOzeta]; diamine oxidase (EC 1.4.3.22) [Homo sapiens AOC1; Mus musculus Aoc1]; monoamine oxidase (EC 1.4.3.4) [Homo sapiens MAOA, MAOB; Mus musculus Maoa, Maob]
   note: natural substrates
   ids: KEGG R02150; MetaCyc RXN-9600; SABIO-RK 2130; BRENDA BR48925
3. Imidazole-4-acetaldehyde + NAD+ + H2O <=> Imidazole-4-acetate + NADH + H+
   enzyme: aldehyde dehydrogenase (NAD+) (EC 1.2.1.3) [Homo sapiens ALDH1A1, ALDH1B1, ALDH3A2, ALDH3B2, ALDH7A1, ALDH9A1, ALDH2; Mus musculus Aldh1a1, Aldh1a7, Aldh1b1, Aldh3a2, Aldh3b2, Aldh3b3, Aldh7a1, Aldh9a1, Aldh2; Saccharomyces cerevisiae S288C ALD2, ALD3, HFD1; Arabidopsis thaliana ALDH22A1, ALDH2B4, ALDH2B7, ALDH2C4, ALDH3F1, ALDH3H1, ALDH3I1, ALDH7B4; Bacillus subtilis subsp. subtilis str. 168 ywdH, aldX, dhaS, aldY]
   note: natural substrates
   ids: KEGG R04065; MetaCyc RXN-10089; SABIO-RK 3798
Gene names in square brackets are Swiss-Prot proteins with that EC number.